Cryzl2 (MGI:MGI:2448516)
Organism: Mus musculus
Type: Gene Ontology causal activity model

Other statements:
- Cryzl2 (located in mitochondrion) [PMID 18614015]